MNXR167105: 1-acylglycerol-3-phosphate O-acyltransferase

Reaction: 1-hexadecanoyl-sn-glycero-3-phospho-(1D-myo-inositol) + (9Z,12Z)-octadecadienoyl-CoA = 1-hexadecanoyl-2-(9Z,12Z-octadecadienoyl)-sn-glycero-3-phospho-(1D-myo-inositol) + CoA
Mass and charge balanced.
Compounds:
- 1-hexadecanoyl-sn-glycero-3-phospho-(1D-myo-inositol) (MNXM1104719; chebi:72833), C25H48O12P, charge -1, SMILES CCCCCCCCCCCCCCCC(=O)OC[C@@H](O)COP(=O)([O-])O[C@@H]1[C@H](O)[C@H](O)[C@@H](O)[C@H](O)[C@H]1O
- (9Z,12Z)-octadecadienoyl-CoA (MNXM735506; chebi:57383), C39H62N7O17P3S, charge -4, SMILES CCCCC/C=C\C/C=C\CCCCCCCC(=O)SCCNC(=O)CCNC(=O)[C@H](O)C(C)(C)COP(=O)([O-])OP(=O)([O-])OC[C@H]1O[C@@H](N2C=NC3=C2N=CN=C3N)[C@H](O)[C@@H]1OP(=O)([O-])[O-]
- 1-hexadecanoyl-2-(9Z,12Z-octadecadienoyl)-sn-glycero-3-phospho-(1D-myo-inositol) (MNXM680593; chebi:72838), C43H78O13P, charge -1, SMILES CCCCC/C=C\C/C=C\CCCCCCCC(=O)O[C@H](COC(=O)CCCCCCCCCCCCCCC)COP(=O)([O-])O[C@@H]1[C@H](O)[C@H](O)[C@@H](O)[C@H](O)[C@H]1O
- CoA (MNXM727276; chebi:57287), C21H32N7O16P3S, charge -4, SMILES CC(C)(COP(=O)([O-])OP(=O)([O-])OC[C@H]1O[C@@H](N2C=NC3=C2N=CN=C3N)[C@H](O)[C@@H]1OP(=O)([O-])[O-])[C@@H](O)C(=O)NCCC(=O)NCCS
EC numbers: 2.3.1.51 (1-acylglycerol-3-phosphate O-acyltransferase)

The same reaction in each source database:
- Rhea 35883: 1-hexadecanoyl-sn-glycero-3-phospho-(1D-myo-inositol) + (9Z,12Z)-octadecadienoyl-CoA = 1-hexadecanoyl-2-(9Z,12Z-octadecadienoyl)-sn-glycero-3-phospho-(1D-myo-inositol) + CoA
- SABIO-RK 15634: Linoleoyl-CoA + 1-Palmitoyl-2-lysophosphatidylinositol = Coenzyme A + 1-Palmitoyl-2-linoleoyl phosphatidylinositol
